Regulatory role of AP-2B in monoaminergic neurotransmitter systems: insights on its signalling pathway, linked disorders and theragnostic potential
The regulatory role of AP-2β in monoaminergic neurotransmitter systems: insights on its signalling pathway, linked disorders and theragnostic potential. Mohamed H. Al-Sabri, et al. Cell Biosci. 2022;12:151. PMC9461128, F3

The signalling pathway of AP-2β on catecholaminergic transmission where '–' symbolizes repressing and '+ ' activating effect of AP-2β on the transcription of its target genes. AP-2β stimulate the expression of key genes involved in catecholamine synthesis such as TH [, , ], DBH [, , , , ], PNMT [, –] while it lowers genes coding catecholamine degrading enzymes such as MAO [, –] and COMT [, ]. AP-2β also repress the transcription of DRD1A through binding to its D1AS1 []. AP-2β: transcription activating protein 2 beta; TH: tyrosine hydroxylase; DBH: dopamine-beta-hydroxylase; PNMT: phenylethanolamine N-methyltransferase; MAO: monoamine oxidase; COMT: catechol-O-methyltransferase; HVA: homovanillic acid; VMA: 3-methoxy-4-hydroxymandelic acid; MHPG: 3- methoxy-4-hydroxy-phenylglycol; D1AS1: dopamine receptor 1A silencer 1; DRD1A: dopamine receptor 1A; AC: adenylyl cyclase; and cAMP: cyclic adenosine monophosphate

Candidate Homo sapiens genes, from OCR of the figure and alias matching: TH, MAOB, COMT, DBH, PNMT
Candidate Mus musculus genes, from OCR of the figure and alias matching: ac, Th, da, Maoa, Comt, Dbh, Pnmt
